mafga (ZFIN:ZDB-GENE-040624-7)
Organism: Danio rerio
Type: Gene Ontology causal activity model

Annotated activities:
- mafga acts causally upstream of or within positive regulation of DNA-templated transcription [genetic interaction: PMID 15207702]
- mafga has protein heterodimerization activity [physical interaction: PMID 15207702]
Other statements:
- mafga (contributes to DNA binding) [physical interaction: PMID 15207702]
- mafga (contributes to DNA-binding transcription factor activity) [genetic interaction: PMID 15207702]
- mafga (part of transcription regulator complex) [direct assay: PMID 15207702]